A drug

## Properties
- Formula: C14H22ClNO
- Exact mass: 255.1390
- Mol weight: 255.78

## Efficacy
- Antitussive

This drug is Clobutinol (INN).
KEGG drug D07716
Also called: Iversal (TN)

## Classification
- Anatomical Therapeutic Chemical (ATC) classification > R RESPIRATORY SYSTEM > R05 COUGH AND COLD PREPARATIONS > R05D COUGH SUPPRESSANTS, EXCL. COMBINATIONS WITH EXPECTORANTS > R05DB Other cough suppressants > R05DB03 Clobutinol

## Comment
- ATC code: R05DB03
- Chemical structure group: DG01082

## Cross-references
- CAS: 14860-49-2
- PubChem: 51092012
- LigandBox: D07716
- J-GLOBAL: J8.529D
